Schematic representation of the mechanism for UCA1-regulated metabolic switch
Long non-coding RNA UCA1 promotes glycolysis by upregulating hexokinase 2 through the mTOR–STAT3/microRNA143 pathway. Zhengkun Li, et al. Cancer Sci. 2014 Aug;105(8):951-955. PMC4317864, F5

Schematic representation of the mechanism for UCA1-regulated metabolic switch. HK2, hexokinase 2; miR143, microRNA143.

Text mining of the figure suggests these Homo sapiens genes: UCA1, MTOR, STAT3, MIR143, HK2
